Toward bioproduction of oxo chemicals from C1 feedstocks using isobutyraldehyde as an example
Toward bioproduction of oxo chemicals from C1 feedstocks using isobutyraldehyde as an example. Liwei Guo, et al. Biotechnol Biofuels Bioprod. 2022;15:80. PMC9361566, F2

In vivo framework converting C1 feedstocks to aldehydes. Seven in vivo pathways converting CO2 to either pyruvate or acetyl-CoA might be employed to form aldehydes, which are important platform chemicals for value-added products such as primary amines, alkanes, and alcohols, etc. These pathways include reductive TCA (rTCA) cycle, Calvin–Benson–Bassham (CBB) cycle, dicarboxylate/4-hydroxybutyrate (DC/HB) cycle, Wood–Ljungdahl (reductive acetyl-CoA) pathway (WLP), reductive glycine pathway (rGlyP), 3-hydroxypropionate (3-HP) bicycle and 3-hydroxypropionate/4-hydroxybutyrate (HP/HB) cycle. Each pathway is distributed within a sector with a color of the background. The dashed line indicates steps consisting of multiple reactions while the solid line indicates one step
